Curated chemical-gene interactions, Comparative Toxicogenomics Database
Organism: Rattus norvegicus

The compound results in decreased expression of mRNA:
- Ugt1a2 (PMID 8635588)

The compound results in increased expression of mRNA:
- UGT1A6 (PMID 8635588)

Interactions in context:
- bisphenol A inhibits the reaction [the compound binds to P4HB protein] (PMID 16543366)

Compound: N-2-diazo-3,3,3-trifluoropropionyl-3,5,3'-triiodothyronine (MeSH C035514)
